GMCL1 (Homo sapiens): relations recorded in Comparative Toxicogenomics Database
Pathway Commons computed the links between genes from records about chemicals. Many just mean that two genes share a chemical or a treatment in the cited papers.

GMCL1 has its state changed by AQP7 [PMID 11972053, 32406909]; AQP9 [PMID 11972053, 19341753, 32406909]; AS3MT [PMID 28537708, 32406909]; CTSL [PMID 23968587, 32406909]; GSTO1 [PMID 16930657, 32406909]; PNP [PMID 12928150, 19248796, 32406909]; SLCO1B1 [PMID 16479312, 32406909].
GMCL1 is affected by 2-methylcholine [PMID 21179406]; Aflatoxin B2 alpha [PMID 30157460]; CGP 52608 [PMID 28238834]; N(alpha)-methyl-L-tryptophan [PMID 31054353]; aflatoxin B1 [PMID 30157460]; all-trans-retinoic acid [PMID 33167477]; aristolochic acid A [PMID 33212167]; arsenite(3-) [PMID 32406909]; benzo[a]pyrene [PMID 27901495]; bisphenol A [PMID 31601247]; cisplatin [PMID 27392435]; copper(II) sulfate [PMID 19549813]; hydrogen peroxide [PMID 21179406]; paracetamol [PMID 22230336]; sunitinib [PMID 31533062].
GMCL1 is in a complex with G3BP1; RORA.